HRAS
Organism: Homo sapiens
Protein name: GTPase HRas

Ligands in cell-cell communication lists:
- TLR9 (Toll-like receptor 9): listed by Baccin 2019 (via LIANA), OmniPath ligrecextra; most lists have ligand and receptor the other way round; PMID 12867418
- AGTR1 (Type-1 angiotensin II receptor): listed by OmniPath ligrecextra; most lists have ligand and receptor the other way round; PMID 8753867
- C3W5P5: listed by OmniPath ligrecextra